SynGO synapse annotation of Rims1
Organism: Mus musculus
Type: Gene Ontology causal activity model
Rationale: RIM1/RIM2 knockout neurons display a reduction in action potential-induced presynaptic calcium influx (Figure 5). RIM1 acts by regulating the presynaptic localization of voltage-gated calcium channels (Figure 8), mediated by its PDZ domain (Figure 7). Due to their high homology, RIM1 and RIM2 are assumed to be redundant for this process. 23/01/2017 Pim - effect on Ca influx show in Fig.5 - effect on VGCC localization shown in Fig.8 - effect on synaptic transmission shown in Fig.3. Experimental description: We cultured neurons from newborn conditional double KO mice and infected these neurons with lentiviruses expressing EGFP-tagged active or inactive cre-recombinases.
Gene products: Rims1

Annotated activities:
1. activity of Rims1 [cell-based assay, confocal microscopy, knockout, patch-clamp recording: PMID 21241895]
   part of: regulation of calcium-dependent activation of synaptic vesicle fusion (occurs in hippocampal formation) [PMID 21241895]